MNXR199132: reaction in the MetaNetX namespace

Reaction: H(+) + O2 + NADPH + L-tyrosine = L-dopa + NADP(+) + H2O
Mass and charge balanced.
Compounds:
- H(+) (MNXM1; mnx:PROTON), H, charge 1, SMILES [H+]
- O2 (MNXM735438; chebi:15379), O2, charge 0, SMILES O=O
- NADPH (MNXM738702; chebi:57783), C21H26N7O17P3, charge -4, SMILES NC(=O)C1=CN([C@@H]2O[C@H](COP(=O)([O-])OP(=O)([O-])OC[C@H]3O[C@@H](N4C=NC5=C4N=CN=C5N)[C@H](OP(=O)([O-])[O-])[C@@H]3O)[C@@H](O)[C@H]2O)C=CC1
- L-tyrosine (MNXM76; chebi:58315), C9H11NO3, charge 0, SMILES [NH3+][C@@H](CC1=CC=C(O)C=C1)C(=O)[O-]
- L-dopa (MNXM279; chebi:57504), C9H11NO4, charge 0, SMILES [NH3+][C@@H](CC1=CC=C(O)C(O)=C1)C(=O)[O-]
- NADP(+) (MNXM5; chebi:58349), C21H25N7O17P3, charge -3, SMILES NC(=O)C1=CC=C[N+]([C@@H]2O[C@H](COP(=O)([O-])OP(=O)([O-])OC[C@H]3O[C@@H](N4C=NC5=C4N=CN=C5N)[C@H](OP(=O)([O-])[O-])[C@@H]3O)[C@@H](O)[C@H]2O)=C1
- H2O (WATER; mnx:WATER), H2O, charge 0, SMILES [H]O[H]
EC numbers: 1.14.-.-

The same reaction in each source database:
- KEGG R13031: L-Tyrosine + NADPH + Oxygen + H+ <=> 3,4-Dihydroxy-L-phenylalanine + NADP+ + H2O
